an aldopyranose (cpd38029) in ModelSEED biochemistry

formula C5H9O5R, charge 0; SMILES *C1OC(O)C(O)C(O)C1O

ChEBI 140379

Consumed in:
- NAD + an aldopyranose <=> NADH + H+ + Aldono-1,5-lactone (rxn49020)
- NADP + an aldopyranose <=> NADPH + H+ + Aldono-1,5-lactone (rxn50525)